Pathway: fatty acid biosynthesis
Organism: Burkholderia multivorans (strain ATCC 17616 / 249)

Class: Lipid metabolism

Member: Acyl carrier protein, gene acpP (Bmul_2180), UniProt A9ADE8
  Location: Cytoplasm
  Function: Carrier of the growing fatty acid chain in fatty acid biosynthesis.
  Evidence for the pathway: by sequence model
Member: Enoyl-[acyl-carrier-protein] reductase [NADH], gene fabV (Bmul_3324), UniProt A9ALQ1, EC 1.3.1.9
  a 2,3-saturated acyl-[ACP] + NAD(+) = a (2E)-enoyl-[ACP] + NADH + H(+) [RHEA:10240]
  Function: Involved in the final reduction of the elongation cycle of fatty acid synthesis (FAS II). Catalyzes the reduction of a carbon-carbon double bond in an enoyl moiety that is covalently linked to an acyl carrier protein (ACP).
  Evidence for the pathway: by sequence model
